D-asparagine + A + H2O = 2-oxosuccinamate + AH2 + NH4(+)
Rhea reaction RHEA:37255

Left side:
- D-asparagine [D-asparagine zwitterion]: CHEBI:74337; formula C4H8N2O3, charge 0; SMILES NC(=O)C[C@@H]([NH3+])C(=O)[O-]
- A [hydrogen acceptor]: CHEBI:13193; formula R, charge 0; SMILES *
- H2O [water]: CHEBI:15377; formula H2O, charge 0; SMILES O
Right side:
- 2-oxosuccinamate: CHEBI:57735; formula C4H4NO4, charge -1; SMILES NC(=O)CC(=O)C(=O)[O-]
- AH2 [hydrogen donor]: CHEBI:17499; formula H2R, charge 0; SMILES [H]*[H]
- NH4(+) [ammonium]: CHEBI:28938; formula H4N, charge 1; SMILES [NH4+]
Reaction SMILES (left to right): NC(=O)C[C@@H]([NH3+])C(=O)[O-].*.[H]O[H]>>NC(=O)CC(=O)C(=O)[O-].[H]*[H].[H][N+]([H])([H])[H]
Status: approved, chemically balanced.
Gene Ontology function: GO:0008718 D-amino-acid dehydrogenase activity
Specific form of: a D-alpha-amino acid + A + H2O = a 2-oxocarboxylate + AH2 + NH4(+) (RHEA:18125)

Literature: PMID:3101751
